Curated chemical-gene interactions, Comparative Toxicogenomics Database (part 29 of 50)
Organism: Mus musculus

- 12-dehydrogingerdione inhibits the reaction [the compound results in increased expression of PTGS2 mRNA] (PMID 23027684)
- 1-(3,4-dihydroxyphenyl)-3-(2-methoxyphenyl)prop-2-en-1-one inhibits the reaction [the compound results in increased expression of PTGS2 mRNA] (PMID 28063877)
- 15-deoxyprostaglandin J2 inhibits the reaction [the compound results in increased expression of PTGS2 mRNA] (PMID 12031542)
- 15-deoxyprostaglandin J2 inhibits the reaction [the compound results in increased expression of PTGS2 protein] (PMID 12031542)
- 1-(5-Isoquinolinesulfonyl)-2-Methylpiperazine inhibits the reaction [the compound results in increased expression of PTGS2 mRNA] (PMID 18305957)
- 1-(5-Isoquinolinesulfonyl)-2-Methylpiperazine inhibits the reaction [the compound results in increased expression of PTGS2 protein] (PMID 18305957)
- 1-(6-((3-methoxyestra-1,3,5(10)-trien-17-yl)amino)hexyl)-1H-pyrrole-2,5-dione inhibits the reaction [ginsenoside Rg1 inhibits the reaction [the compound results in increased expression of PTGS2]] (PMID 22214447)
- 17-hydroxy-4,7,10,13,15,19-docosahexaenoic acid inhibits the reaction [the compound results in increased expression of PTGS2 mRNA] (PMID 21724996)
- 17-hydroxyjolkinolide B inhibits the reaction [the compound results in increased expression of PTGS2 mRNA] (PMID 22080918)
- 17-hydroxyjolkinolide B inhibits the reaction [the compound results in increased expression of PTGS2 protein] (PMID 22080918)
- 1-Butanol inhibits the reaction [the compound results in increased expression of PTGS2 mRNA] (PMID 12872987)
- 1-Butanol inhibits the reaction [the compound results in increased expression of PTGS2 protein] (PMID 12872987)
- 2-(2-amino-3-methoxyphenyl)-4H-1-benzopyran-4-one inhibits the reaction [the compound results in increased expression of PTGS2 mRNA] (PMID 22974838, 23268108)
- 2,2'-biphenol inhibits the reaction [the compound results in increased expression of PTGS2] (PMID 19528508)
- 2-(3-benzoyl)-4-hydroxy-1,1-dioxo-2H-1,2-benzothiazine-2-yl-1-phenylethanone inhibits the reaction [the compound results in increased expression of PTGS2 protein] (PMID 27523796)
- [2,4,5,2',4',5'-hexachlorobiphenyl co-treated with PCB 180] inhibits the reaction [the compound results in increased expression of PTGS2 protein] (PMID 26141388)
- [2,4,5,2',5'-pentachlorobiphenyl co-treated with 2,4,5,2',4',5'-hexachlorobiphenyl co-treated with PCB 180] inhibits the reaction [the compound results in increased expression of PTGS2 protein] (PMID 26141388)
- [2,4,5,2',5'-pentachlorobiphenyl co-treated with 2,4,5,2',4',5'-hexachlorobiphenyl] inhibits the reaction [the compound results in increased expression of PTGS2 protein] (PMID 26141388)
- [2,4,5,2',5'-pentachlorobiphenyl co-treated with PCB 180] inhibits the reaction [the compound results in increased expression of PTGS2 protein] (PMID 26141388)
- 2-(4-morpholinyl)-8-phenyl-4H-1-benzopyran-4-one inhibits the reaction [the compound results in increased expression of PTGS2 mRNA] (PMID 24859013)
- 2-chloro-4'-methoxychalcone inhibits the reaction [the compound results in increased expression of PTGS2 mRNA] (PMID 21988173)
- 3,3'-diindolylmethane inhibits the reaction [the compound results in increased expression of PTGS2 mRNA] (PMID 24162184)
- 3-(4-chlorophenylselanyl)-1-methyl-1H-indole inhibits the reaction [the compound results in increased expression of PTGS2 mRNA] (PMID 33038329)
- 3,4-dihydroxybenzohydroxamic acid inhibits the reaction [the compound results in increased expression of PTGS2 mRNA] (PMID 25843059)
- 3,4-dihydroxybenzohydroxamic acid inhibits the reaction [the compound results in increased expression of PTGS2 protein] (PMID 25843059)
- 3-methylquercetin inhibits the reaction [the compound results in increased expression of PTGS2 mRNA] (PMID 21341175)
- 3-methylquercetin inhibits the reaction [the compound results in increased expression of PTGS2 protein] (PMID 21341175)
- 4-((2'-O-acetylrhamnosyloxy)benzyl)isothiocyanate inhibits the reaction [the compound results in increased expression of PTGS2 mRNA] (PMID 21774591)
- 4-((2'-O-acetylrhamnosyloxy)benzyl)isothiocyanate inhibits the reaction [the compound results in increased expression of PTGS2 protein] (PMID 21774591)
- 4-(4-(3-adamantan-1-ylureido)cyclohexyloxy)benzoic acid inhibits the reaction [the compound results in increased expression of PTGS2 protein] (PMID 19896470)
- [4,4'-dihydroxybiphenyl co-treated with the compound] results in increased expression of PTGS2 (PMID 19528508)
- 4-(4-fluorophenyl)-2-(4-hydroxyphenyl)-5-(4-pyridyl)imidazole inhibits the reaction [the compound results in increased expression of PTGS2 protein] (PMID 16880258)
- 4,8-bis(4-hydroxy-3-methoxyphenyl)-3,7-dioxabicyclo(3.3.0)octane-2,6-dione inhibits the reaction [the compound results in increased expression of PTGS2] (PMID 16277019)
- 4-methylbenzaldehyde analog inhibits the reaction [the compound results in increased expression of PTGS2 mRNA] (PMID 27569861)
- 4-methylbenzaldehyde analog inhibits the reaction [the compound results in increased expression of PTGS2 protein] (PMID 27569861)
- 5,7-dihydroxy-6-methoxy-2-phenylchromen-4-one analog inhibits the reaction [the compound results in increased expression of PTGS2 mRNA] (PMID 22101131)
- 5,7-dihydroxy-6-methoxy-2-phenylchromen-4-one analog inhibits the reaction [the compound results in increased expression of PTGS2 protein] (PMID 22101131)
- 5,7-dihydroxy-6-methoxy-2-phenylchromen-4-one analog inhibits the reaction [[the compound results in increased expression of PTGS2 protein] which results in increased abundance of Dinoprostone] (PMID 22101131)
- 5-dimethylamiloride inhibits the reaction [the compound results in increased expression of PTGS2 protein] (PMID 17237260)
- acetovanillone inhibits the reaction [the compound results in increased expression of PTGS2 protein] (PMID 24967690)
- Acetylcysteine inhibits the reaction [the compound results in increased expression of PTGS2 mRNA] (PMID 23268108)
- aciculatin inhibits the reaction [the compound results in increased expression of PTGS2 mRNA] (PMID 21548916)
- aciculatin inhibits the reaction [the compound results in increased expression of PTGS2 protein] (PMID 21548916)
- AICA ribonucleotide inhibits the reaction [the compound results in increased expression of PTGS2 protein] (PMID 22025971)
- allylpyrocatechol inhibits the reaction [the compound results in increased expression of PTGS2 mRNA] (PMID 18602073)
- alpha-viniferin inhibits the reaction [the compound results in increased expression of PTGS2 mRNA] (PMID 14531020, 24859013)
- alpha-viniferin inhibits the reaction [the compound results in increased expression of PTGS2 protein] (PMID 24859013)
- alternaramide inhibits the reaction [the compound results in increased expression of PTGS2 protein] (PMID 26620692)
- Amiloride inhibits the reaction [the compound results in increased expression of PTGS2 protein] (PMID 17237260)
- Anti-Inflammatory Agents inhibits the reaction [the compound results in increased expression of PTGS2 mRNA] (PMID 24304388)
- Anti-Inflammatory Agents inhibits the reaction [the compound results in increased expression of PTGS2 protein] (PMID 24304388)
- Apigenin inhibits the reaction [the compound results in increased expression of PTGS2 mRNA] (PMID 11343698)
- arctigenin inhibits the reaction [the compound results in increased expression of PTGS2 protein] (PMID 21048310)
- arctiin inhibits the reaction [the compound results in increased expression of PTGS2 protein] (PMID 21048310)
- Arsenic Trioxide promotes the reaction [the compound results in increased expression of PTGS2 mRNA] (PMID 20339114)
- asarone inhibits the reaction [the compound results in increased expression of PTGS2 mRNA] (PMID 25066769)
- asarone inhibits the reaction [the compound results in increased expression of PTGS2 protein] (PMID 25066769)
- astragalin inhibits the reaction [the compound results in increased expression of PTGS2 mRNA] (PMID 22210036)
- astragalin inhibits the reaction [the compound results in increased expression of PTGS2 protein] (PMID 22210036)
- aureusidin inhibits the reaction [the compound results in increased expression of PTGS2 mRNA] (PMID 31790703)
- aureusidin inhibits the reaction [the compound results in increased expression of PTGS2 protein] (PMID 31790703)
- balanophonin inhibits the reaction [the compound results in increased expression of PTGS2 protein] (PMID 21191767)
- Bee Venoms inhibits the reaction [the compound results in increased expression of PTGS2 mRNA] (PMID 17570326)
- Bee Venoms inhibits the reaction [[the compound results in increased expression of PTGS2 protein] which results in increased chemical synthesis of Dinoprostone] (PMID 15529353, 17067557, 17570326)
- Benzo(a)pyrene promotes the reaction [the compound results in increased expression of PTGS2 protein] (PMID 27329536)
- beta-hydroxyisovalerylshikonin inhibits the reaction [the compound results in increased expression of PTGS2 mRNA] (PMID 24365262)
- beta-hydroxyisovalerylshikonin inhibits the reaction [the compound results in increased expression of PTGS2 protein] (PMID 24365262)
- beta-ionone inhibits the reaction [the compound results in increased expression of PTGS2 mRNA] (PMID 23268108)
- beta-ionone inhibits the reaction [the compound results in increased expression of PTGS2 protein] (PMID 23268108)
- bisdemethoxycurcumin inhibits the reaction [the compound results in increased expression of PTGS2 mRNA] (PMID 18449507)
- bisdemethoxycurcumin inhibits the reaction [the compound results in increased expression of PTGS2 protein] (PMID 18449507, 38056805)
- boric acid inhibits the reaction [the compound results in increased expression of PTGS2 mRNA] (PMID 27206737)
- Bucladesine promotes the reaction [the compound results in increased expression of PTGS2 protein] (PMID 24003391)
- caffeic acid inhibits the reaction [the compound results in increased expression of PTGS2 protein] (PMID 31306686)
- Caffeine inhibits the reaction [the compound results in increased expression of PTGS2 mRNA] (PMID 22974838)
- Caffeine inhibits the reaction [the compound results in increased expression of PTGS2 protein] (PMID 22974838)
- Caffeine inhibits the reaction [[the compound results in increased expression of PTGS2 protein] which results in increased abundance of Dinoprostone] (PMID 22974838)
- Capsaicin inhibits the reaction [the compound results in increased expression of PTGS2 mRNA] (PMID 14530214)
- Capsaicin inhibits the reaction [the compound results in increased expression of PTGS2 protein] (PMID 14530214)
- Capsaicin inhibits the reaction [[the compound results in increased expression of PTGS2 protein] which results in increased abundance of Dinoprostone] (PMID 14530214)
- capsazepine inhibits the reaction [the compound results in increased expression of PTGS2 mRNA] (PMID 14530214)
- capsazepine inhibits the reaction [the compound results in increased expression of PTGS2 protein] (PMID 14530214)
- capsazepine inhibits the reaction [[the compound results in increased expression of PTGS2 protein] which results in increased abundance of Dinoprostone] (PMID 14530214)
- Carthamus yellow inhibits the reaction [the compound results in increased expression of PTGS2 mRNA] (PMID 20848677)
- Carthamus yellow inhibits the reaction [[the compound results in increased expression of PTGS2 protein] which results in increased chemical synthesis of Dinoprostone] (PMID 20848677)
- Celecoxib results in decreased susceptibility to [the compound results in increased expression of PTGS2 protein] (PMID 20883674)
- chaetoglobosins inhibits the reaction [the compound results in increased expression of PTGS2 mRNA] (PMID 33285210)
- chaetoglobosins inhibits the reaction [the compound results in increased expression of PTGS2 protein] (PMID 33285210)
- Chlorogenic Acid inhibits the reaction [the compound results in increased expression of PTGS2 protein] (PMID 31306686)
- chrysin inhibits the reaction [the compound results in increased expression of PTGS2 mRNA] (PMID 11343698)
- ciglitazone inhibits the reaction [the compound results in increased expression of PTGS2 mRNA] (PMID 12031542)
- ciglitazone inhibits the reaction [the compound results in increased expression of PTGS2 protein] (PMID 12031542)
- Cilostazol inhibits the reaction [the compound results in increased expression of PTGS2 protein] (PMID 21256160)
- cinnamaldehyde inhibits the reaction [the compound results in increased expression of PTGS2 protein] (PMID 17920563)
- cirsimarin inhibits the reaction [the compound results in increased expression of PTGS2 mRNA] (PMID 30053449)
- cirsimarin inhibits the reaction [the compound results in increased expression of PTGS2 protein] (PMID 30053449)
- citronellol inhibits the reaction [the compound results in increased expression of PTGS2 mRNA] (PMID 20506077)
- citronellol inhibits the reaction [the compound results in increased expression of PTGS2 protein] (PMID 20506077)
- cobaltiprotoporphyrin inhibits the reaction [the compound results in increased expression of PTGS2 protein] (PMID 21256160)
- copper protoporphyrin IX inhibits the reaction [the compound results in increased expression of PTGS2 protein] (PMID 24003391)
- cordycepin inhibits the reaction [the compound results in increased expression of PTGS2 mRNA] (PMID 25342887, 28962083)
- cordycepin inhibits the reaction [the compound results in increased expression of PTGS2 protein] (PMID 16899239, 25342887, 28962083)
- creosol inhibits the reaction [the compound results in increased expression of PTGS2 mRNA] (PMID 16101137)
- Curcumin analog inhibits the reaction [the compound results in increased expression of PTGS2 mRNA] (PMID 16934760)
- Curcumin inhibits the reaction [the compound results in increased expression of PTGS2 mRNA] (PMID 16309195, 16934760, 17436566)
- Curcumin inhibits the reaction [the compound results in increased expression of PTGS2 protein] (PMID 16678799, 38056805)
- cyclohexyl carbamic acid 3'-carbamoylbiphenyl-3-yl ester inhibits the reaction [the compound results in increased expression of PTGS2 protein] (PMID 31121907)
- daidzein inhibits the reaction [the compound results in increased expression of PTGS2 mRNA] (PMID 21341175)
- daidzein inhibits the reaction [the compound results in increased expression of PTGS2 protein] (PMID 21341175)
- dehydrodiisoeugenol inhibits the reaction [the compound results in increased expression of PTGS2] (PMID 16277019)
- dehydrodiisoeugenol inhibits the reaction [the compound results in increased expression of PTGS2 mRNA] (PMID 15639233, 17436566)
- dehydrodiisoeugenol inhibits the reaction [the compound results in increased expression of PTGS2 protein] (PMID 15639233)
- delphinidin 3-O-glucopyranoside inhibits the reaction [the compound results in increased expression of PTGS2 protein] (PMID 23731018)
- demethoxycurcumin inhibits the reaction [the compound results in increased expression of PTGS2 mRNA] (PMID 18449507)
- demethoxycurcumin inhibits the reaction [the compound results in increased expression of PTGS2 protein] (PMID 18449507)
- deoxynivalenol promotes the reaction [the compound results in increased expression of PTGS2 mRNA] (PMID 11922776)
- Dexamethasone inhibits the reaction [the compound results in increased expression of PTGS2 mRNA] (PMID 16880258, 22226038, 28906110)
- Dexamethasone inhibits the reaction [the compound results in increased expression of PTGS2 protein] (PMID 31860763)
- Dextromethorphan inhibits the reaction [the compound results in increased expression of PTGS2 protein] (PMID 15987631)
- diallyl disulfide inhibits the reaction [[Ethanol co-treated with the compound] results in increased expression of PTGS2 protein] (PMID 35526736)
- diallyl trisulfide inhibits the reaction [the compound results in increased expression of PTGS2 mRNA] (PMID 25500681)
- diaoxinxuekang inhibits the reaction [the compound results in decreased expression of PTGS2 mRNA] (PMID 26571085)
- diaoxinxuekang inhibits the reaction [the compound results in decreased expression of PTGS2 protein] (PMID 26571085)
- dihydrotanshinone I inhibits the reaction [[the compound co-treated with benzyloxycarbonyl-valyl-alanyl-aspartic acid] results in increased expression of PTGS2 protein] (PMID 29496522)
- dihydrotanshinone I inhibits the reaction [the compound results in increased expression of PTGS2 protein] (PMID 29496522)
- Dinoprostone inhibits the reaction [copper protoporphyrin IX inhibits the reaction [the compound results in increased expression of PTGS2 protein]] (PMID 24003391)
- Dinoprostone inhibits the reaction [Indomethacin inhibits the reaction [the compound results in increased expression of PTGS2 protein]] (PMID 24003391)
- Dinoprostone promotes the reaction [the compound results in increased expression of PTGS2 protein] (PMID 24003391)
- Dipyridamole inhibits the reaction [the compound results in increased expression of PTGS2 protein] (PMID 16765938)
- Dizocilpine Maleate inhibits the reaction [the compound results in increased expression of PTGS2 protein] (PMID 15987631)
- Docosahexaenoic Acids promotes the reaction [Benzo(a)pyrene promotes the reaction [the compound results in increased expression of PTGS2 protein]] (PMID 27329536)
- dorsomorphin inhibits the reaction [the compound results in increased expression of PTGS2 protein] (PMID 22025971)
- [Drugs, Chinese Herbal co-treated with niuhuang] inhibits the reaction [the compound results in increased expression of PTGS2 mRNA] (PMID 23256447)
- Drugs, Chinese Herbal inhibits the reaction [the compound results in increased expression of PTGS2 mRNA] (PMID 17996413)
- Drugs, Chinese Herbal inhibits the reaction [[the compound results in increased expression of PTGS2 protein] which results in increased chemical synthesis of Dinoprostone] (PMID 20558268)
- [Dust co-treated with the compound] results in increased expression of PTGS2 mRNA (PMID 29689377)
- ent-1,3,6,11-tetrahydroxykaur-16-ene-15-one 3,11-diacetate inhibits the reaction [the compound results in increased expression of PTGS2 protein] (PMID 17541474)
- epimuqubilin A inhibits the reaction [the compound results in increased expression of PTGS2 mRNA] (PMID 22180763)
- epimuqubilin A inhibits the reaction [the compound results in increased expression of PTGS2 protein] (PMID 22180763)
- epoxy resin AH-26 promotes the reaction [the compound results in increased expression of PTGS2 mRNA] (PMID 17963957)
- eriodictyol inhibits the reaction [the compound results in increased expression of PTGS2 protein] (PMID 31860763)
- Estradiol inhibits the reaction [the compound results in increased expression of PTGS2 protein] (PMID 15256495)
- [Ethanol co-treated with the compound] results in increased expression of PTGS2 protein (PMID 35526736)
- [ethyl 6-(N-(2-chloro-4-fluorophenyl)sulfamoyl)cyclohex-1-ene-1-carboxylate co-treated with cordycepin] inhibits the reaction [the compound results in increased expression of PTGS2 mRNA] (PMID 25342887)
- [ethyl 6-(N-(2-chloro-4-fluorophenyl)sulfamoyl)cyclohex-1-ene-1-carboxylate co-treated with cordycepin] inhibits the reaction [the compound results in increased expression of PTGS2 protein] (PMID 25342887)
- ethyl 6-(N-(2-chloro-4-fluorophenyl)sulfamoyl)cyclohex-1-ene-1-carboxylate inhibits the reaction [the compound results in increased expression of PTGS2 protein] (PMID 25500681)
- ethyl 6-(N-(2-chloro-4-fluorophenyl)sulfamoyl)cyclohex-1-ene-1-carboxylate promotes the reaction [diallyl trisulfide inhibits the reaction [the compound results in increased expression of PTGS2 protein]] (PMID 25500681)
- ethylisopropylamiloride inhibits the reaction [the compound results in increased expression of PTGS2 protein] (PMID 17237260)
- Eugenol inhibits the reaction [the compound results in increased expression of and results in increased activity of PTGS2 protein] (PMID 12757841)
- Eugenol inhibits the reaction [[the compound results in increased expression of and results in increased activity of PTGS2 protein] which results in increased abundance of Dinoprostone] (PMID 12757841)
- Eugenol inhibits the reaction [[the compound results in increased expression of and results in increased activity of PTGS2 protein] which results in increased metabolism of Arachidonic Acid] (PMID 12757841)
- Eugenol inhibits the reaction [the compound results in increased expression of PTGS2 mRNA] (PMID 12757841, 16101137)
- eupafolin inhibits the reaction [the compound results in increased expression of PTGS2 protein] (PMID 24967690)
- evodiamine inhibits the reaction [the compound results in increased expression of PTGS2 mRNA] (PMID 34401976)
- evodiamine inhibits the reaction [the compound results in increased expression of PTGS2 protein] (PMID 34401976)
- Fenofibrate inhibits the reaction [the compound results in increased expression of PTGS2 mRNA] (PMID 21300114)
- ferulic acid analog inhibits the reaction [the compound results in increased expression of PTGS2 mRNA] (PMID 17436566)
- flavokawain A inhibits the reaction [the compound promotes the reaction [PTGS2 protein results in increased chemical synthesis of Dinoprostone]] (PMID 23727179)
- flavokawain A inhibits the reaction [the compound results in increased expression of PTGS2 mRNA] (PMID 23727179)
- flavokawain A inhibits the reaction [the compound results in increased expression of PTGS2 protein] (PMID 23727179)
- flavone inhibits the reaction [the compound results in increased expression of PTGS2 mRNA] (PMID 21341175)
- flavone inhibits the reaction [the compound results in increased expression of PTGS2 protein] (PMID 21341175)
- Flurbiprofen inhibits the reaction [[the compound results in increased expression of PTGS2 mRNA] which results in increased chemical synthesis of Dinoprostone] (PMID 11405284)
- formononetin inhibits the reaction [the compound results in increased expression of PTGS2 mRNA] (PMID 37269934)
- formononetin inhibits the reaction [the compound results in increased expression of PTGS2 protein] (PMID 39855309)
- fucoxanthin analog affects the reaction [the compound results in increased expression of PTGS2 mRNA] (PMID 22735499)
- fucoxanthin analog affects the reaction [the compound results in increased expression of PTGS2 protein] (PMID 22735499)
- Fulvestrant inhibits the reaction [Estradiol inhibits the reaction [the compound results in increased expression of PTGS2 protein]] (PMID 15256495)
- [Galactosamine co-treated with the compound] results in increased expression of PTGS2 mRNA (PMID 22107987)
- [Galactosamine co-treated with the compound] results in increased expression of PTGS2 protein (PMID 22107987)
- Genistein inhibits the reaction [the compound results in increased expression of PTGS2 mRNA] (PMID 21341175)
- Genistein inhibits the reaction [the compound results in increased expression of PTGS2 protein] (PMID 21341175, 24491678)
- genistin inhibits the reaction [the compound results in increased expression of PTGS2 mRNA] (PMID 21341175)
- geraniol inhibits the reaction [the compound results in increased expression of PTGS2 mRNA] (PMID 20506077)
- geraniol inhibits the reaction [the compound results in increased expression of PTGS2 protein] (PMID 20506077)
- gigantol inhibits the reaction [the compound results in increased expression of PTGS2 mRNA] (PMID 16924582)
- gigantol inhibits the reaction [the compound results in increased expression of PTGS2 protein] (PMID 16924582)
- ginsenoside Re inhibits the reaction [the compound results in increased expression of PTGS2 protein] (PMID 23102375)
- ginsenoside Rg1 inhibits the reaction [the compound results in increased expression of PTGS2] (PMID 22214447)
- Glucosamine analog inhibits the reaction [the compound results in increased expression of PTGS2 mRNA] (PMID 17440993, 18205790)
- Glucosamine analog inhibits the reaction [the compound results in increased expression of PTGS2 protein] (PMID 17440993, 18205790)
- Glucosamine inhibits the reaction [the compound results in increased expression of PTGS2 mRNA] (PMID 20737476)
- Glucosamine inhibits the reaction [the compound results in increased expression of PTGS2 protein] (PMID 20737476)
- Glucosamine inhibits the reaction [[the compound results in increased expression of PTGS2 protein] which results in increased secretion of Dinoprostone] (PMID 20737476)
- glycyrol inhibits the reaction [the compound results in increased expression of PTGS2 mRNA] (PMID 18666753)
- Guaiacol inhibits the reaction [the compound results in increased expression of PTGS2 mRNA] (PMID 17465205)
- helenalin inhibits the reaction [the compound results in increased expression of PTGS2 protein] (PMID 21048310)
- hesperetin inhibits the reaction [the compound results in increased expression of PTGS2 mRNA] (PMID 16101151)
- Hesperidin inhibits the reaction [the compound results in increased expression of PTGS2 mRNA] (PMID 16101151)
- hinokiflavone inhibits the reaction [the compound results in increased expression of PTGS2 protein] (PMID 29673161)
- homoeriodictyol inhibits the reaction [the compound results in increased expression of PTGS2 mRNA] (PMID 31850465)
- homoeriodictyol inhibits the reaction [the compound results in increased expression of PTGS2 protein] (PMID 31850465)
- honokiol analog inhibits the reaction [the compound results in increased expression of PTGS2 protein] (PMID 19539808)
- icariin inhibits the reaction [the compound results in increased expression of PTGS2 mRNA] (PMID 20686223)
- icariin inhibits the reaction [the compound results in increased expression of PTGS2 protein] (PMID 20686223)
- Indirubin E804 inhibits the reaction [the compound results in increased expression of PTGS2 mRNA] (PMID 23107598)
- Indirubin E804 inhibits the reaction [the compound results in increased expression of PTGS2 protein] (PMID 23107598)
- Indomethacin inhibits the reaction [[Galactosamine co-treated with the compound] results in increased expression of PTGS2 mRNA] (PMID 22107987)
- Indomethacin inhibits the reaction [[Galactosamine co-treated with the compound] results in increased expression of PTGS2 protein] (PMID 22107987)
- Indomethacin inhibits the reaction [the compound results in increased expression of PTGS2 protein] (PMID 24003391)
- isodesacetyluvaricin inhibits the reaction [the compound results in increased expression of PTGS2 mRNA] (PMID 22449077)
- isodesacetyluvaricin inhibits the reaction [the compound results in increased expression of PTGS2 protein] (PMID 22449077)
- isolariciresinol inhibits the reaction [the compound results in increased expression of PTGS2 protein] (PMID 21191767)
- isostevic acid metabolite inhibits the reaction [the compound results in increased expression of PTGS2 mRNA] (PMID 22226038)
- Isothiocyanates inhibits the reaction [the compound results in increased expression of PTGS2 mRNA] (PMID 19159619)
- Isothiocyanates inhibits the reaction [the compound results in increased expression of PTGS2 protein] (PMID 19159619)
- (+)-JQ1 compound inhibits the reaction [the compound results in increased expression of PTGS2 mRNA] (PMID 25890327)
- [kaempferol-3-O-rutinoside co-treated with VEGFC protein] inhibits the reaction [the compound results in increased expression of PTGS2 protein] (PMID 33157413)
- kaempferol 7-O-glucoside inhibits the reaction [the compound results in increased expression of PTGS2 mRNA] (PMID 29470957)
- kaempferol 7-O-glucoside inhibits the reaction [the compound results in increased expression of PTGS2 protein] (PMID 29470957)
- kaempferol inhibits the reaction [the compound results in increased expression of PTGS2 mRNA] (PMID 11343698, 21341175, 30769083)
- kaempferol inhibits the reaction [the compound results in increased expression of PTGS2 protein] (PMID 31306686)
- KT 5720 affects the reaction [the compound results in increased expression of PTGS2 protein] (PMID 24003391)
- [KT 5720 co-treated with Dinoprostone] inhibits the reaction [the compound results in increased expression of PTGS2 protein] (PMID 24003391)
- lactucin inhibits the reaction [the compound results in increased expression of PTGS2 mRNA] (PMID 33995112)
- lactucin inhibits the reaction [the compound results in increased expression of PTGS2 protein] (PMID 33995112)
- linderalactone inhibits the reaction [the compound results in increased expression of PTGS2 mRNA] (PMID 37741124)
- linderalactone inhibits the reaction [the compound results in increased expression of PTGS2 protein] (PMID 37741124)
- [the compound co-treated with benzyloxycarbonyl-valyl-alanyl-aspartic acid] results in increased expression of PTGS2 protein (PMID 29496522)
- [the compound co-treated with Galactosamine] results in increased expression of PTGS2 protein (PMID 32453893)
- the compound promotes the reaction [epoxy resin AH-26 results in increased expression of PTGS2 mRNA] (PMID 17963957)
- the compound promotes the reaction [PTGS2 protein results in increased chemical synthesis of Dinoprostone] (PMID 23727179)
- the compound promotes the reaction [Sealapex results in increased expression of PTGS2 mRNA] (PMID 17963957)
- the compound results in increased expression of and results in increased activity of PTGS2 protein (PMID 12757841)
- [the compound results in increased expression of and results in increased activity of PTGS2 protein] which results in increased abundance of Dinoprostone (PMID 12757841)
- [the compound results in increased expression of and results in increased activity of PTGS2 protein] which results in increased metabolism of Arachidonic Acid (PMID 12757841)

Compound: Lipopolysaccharides (MeSH D008070)
